Organism: Mus musculus

Receptors in cell-cell communication lists:
1. Tnfrsf10b (Tumor necrosis factor receptor superfamily member 10B): listed by Baccin 2020, Cain 2020, CellChatDB v2, CellTalkDB, Ding 2016, LIANA mouse consensus, NicheNet v1, OmniPath ligrecextra, Yuzwa 2016; TRAIL signalling; secreted signaling; KEGG: mmu04060; stimulation; Cytokine; membrane ligand; curators' verdict: not expressed; PMID 10770955, 9311998, 11094155, 9325248, 15538968, 9082980, 20103630, 19427028, 10894160, 10549288, 26457518, 25043603, 21525171, 15688023, 22266862, 20097879, 10893238, 9613612, 10542098, 15766588, 23678861, 9242610, 16189514, 21822306, 9430226, 11239407, 10894161, 15110168, 21459798, 12628743, 9314565, 22585859, 16227629, 14585074
2. Tnfrsf11b (Tumor necrosis factor receptor superfamily member 11B): listed by Baccin 2020, Cain 2020, CellTalkDB, Ding 2016, LIANA mouse consensus, NicheNet v1, OmniPath ligrecextra, Skelly 2018; stimulation; Cytokine; membrane ligand; curators' verdict: not expressed; PMID 10770955, 9520411, 12221720, 11239407
3. TNFRSF10D: listed by Ding 2016, Yuzwa 2016
4. Ccr6 (C-C chemokine receptor type 6): listed by LIANA mouse consensus
5. Pik3cb (Phosphatidylinositol 4,5-bisphosphate 3-kinase catalytic subunit beta isoform): listed by NicheNet v1; predicted
6. Ripk1 (Receptor-interacting serine/threonine-protein kinase 1): listed by LIANA mouse consensus
7. TNFRSF10A: listed by Yuzwa 2016
8. TNFRSF10C: listed by Yuzwa 2016
9. Traf2 (TNF receptor-associated factor 2): listed by NicheNet v1; predicted

Ligand: Tnfsf10
Protein name: Tumor necrosis factor ligand superfamily member 10